Inactive cytidine monophosphate-N-acetylneuraminic acid hydroxylase (gene CMAHP, UniProt Q9Y471, HMDBP14337); also called CMP-NeuAc hydroxylase-like protein, Cytidine monophosphate-N-acetylneuraminic acid hydroxylase pseudogene

Organism: Homo sapiens
Specific function: Sialic acids are components of carbohydrate chains of glycoconjugates and are involved in cell-cell recognition and cell-pathogen interactions. That protein has no CMP-N-acetylneuraminate monooxygenase activity and is not able to convert CMP-N-acetylneuraminic acid (CMP-Neu5Ac) into its hydroxylated derivative CMP-N-glycolylneuraminic acid (CMP-Neu5Gc), a sialic acid abundantly expressed at the surface of many cells in vertebrates (PubMed:9624188). However, it may play a role in Wnt signaling (PubMed:19890979).

Gene Ontology
Biological process: regulation of Wnt receptor signaling pathway
Cellular component: cytoplasm; nucleus; membrane; cytoskeleton

References
PMID 14574404, PMID 12192086, PMID 9751737, PMID 19890979, PMID 9624188, PMID 11562455